Poxvirus-OPG106 inhibition of interferon-gamma signaling (Human-Poxvirus)
Organism: Homo sapiens, Vaccinia virus WR
Type: Gene Ontology causal activity model
Gene products: IFNG, IFNGR1, OPG106, STAT1

Activities:
1. phosphatase activity, enabled by OPG106 [direct assay: PMID 11238845]
   input: STAT1 [PMID 11238845]
   occurs in: cytoplasm [PMID 11238845]
   part of: symbiont-mediated suppression of host type I interferon-mediated signaling pathway [PMID 11238845]
   directly negatively regulates (-) step 4 (STAT1 DNA-binding transcription factor activity) [direct assay: PMID 11238845]

2. cytokine activity, enabled by IFNG [direct assay: PMID 16914093]
   input: IFNGR1 [PMID 8349687]
   occurs in: extracellular region [PMID 33706478]
   part of: type II interferon-mediated signaling pathway [PMID 16914093]
   directly positively regulates (+) step 3 (IFNGR1 type II interferon receptor activity) [direct assay: PMID 16914093]

3. type II interferon receptor activity, enabled by IFNGR1 [direct assay: PMID 20015550]
   occurs in: membrane [PMID 28883123]
   part of: type II interferon-mediated signaling pathway [PMID 28883123]
   is causally upstream of, positive effect (+) step 4 (STAT1 DNA-binding transcription factor activity) [direct assay: PMID 20015550]

4. DNA-binding transcription factor activity, enabled by STAT1 [direct assay: PMID 10973496]
   occurs in: nucleus [PMID 15322115]
   part of: cell surface receptor signaling pathway via JAK-STAT [PMID 22002246]